Thioguanine
Homo sapiens, Comparative Toxicogenomics Database, MeSH D013866

Thioguanine results in increased expression of protein:
- CASP8 (PMID 22010212)

Thioguanine results in increased splicing of exon:
- DMD (PMID 23259153)

Thioguanine results in increased expression of mRNA:
- IMPDH2 (PMID 18222062)

Thioguanine results in decreased activity of protein:
- OCLN (PMID 17015055)

Thioguanine results in increased activity of protein:
- TP53 (PMID 22010212)

Interactions in context:
- hesperetin inhibits the reaction [ABCC4 protein results in decreased susceptibility to Thioguanine] (PMID 16156793)
- Quercetin inhibits the reaction [ABCC4 protein results in decreased susceptibility to Thioguanine] (PMID 16156793)
- verlukast inhibits the reaction [ABCC4 protein results in decreased susceptibility to Thioguanine] (PMID 16156793)
- 5-nitro-2-(3-phenylpropylamino)benzoic acid inhibits the reaction [ABCC5 protein results in decreased susceptibility to Thioguanine] (PMID 15897250)
- ABCC5 protein results in decreased susceptibility to Thioguanine (PMID 15897250)
- daidzein inhibits the reaction [ABCC5 protein results in decreased susceptibility to Thioguanine] (PMID 16156793)
- hesperetin inhibits the reaction [ABCC5 protein results in decreased susceptibility to Thioguanine] (PMID 16156793)
- naringenin inhibits the reaction [ABCC5 protein results in decreased susceptibility to Thioguanine] (PMID 16156793)
- Probenecid inhibits the reaction [ABCC5 protein results in decreased susceptibility to Thioguanine] (PMID 15897250)
- Quercetin inhibits the reaction [ABCC5 protein results in decreased susceptibility to Thioguanine] (PMID 16156793)
- BIRC2 protein results in decreased susceptibility to Thioguanine (PMID 10815900)
- CASP8 protein results in increased susceptibility to Thioguanine (PMID 22010212)
- HPRT1 gene mutant form results in decreased susceptibility to Thioguanine (PMID 28446605)
- [MOCOS gene SNP results in decreased oxidation of Mercaptopurine] which results in increased chemical synthesis of Thioguanine (PMID 29935280)
- MSH2 results in increased susceptibility to Thioguanine (PMID 20025921)

Effects on cell and tissue processes:
- Sirolimus inhibits the reaction [Thioguanine results in increased apoptotic process], in HCT116 Cells (PMID 18381446)
- [Sirolimus results in decreased activity of MTOR protein] inhibits the reaction [Thioguanine results in increased apoptotic process], in HT29 Cells (PMID 18381446)
- Thioguanine results in increased apoptotic process, in HCT116 Cells (PMID 18381446)
- Sirolimus inhibits the reaction [Thioguanine results in increased autophagy], in HCT116 Cells (PMID 18381446)
- Sirolimus inhibits the reaction [Thioguanine results in increased autophagy], in HT29 Cells (PMID 18381446)
- Thioguanine results in increased autophagy, in HCT116 Cells (PMID 18381446)
- Thioguanine results in increased autophagy, in HT29 Cells (PMID 18381446)
- [Ribavirin affects heterocycle metabolic process] which results in increased abundance of Thioguanine, in Lung, Cell Line, Tumor (PMID 36529159)
- benzyloxycarbonyl-isoleucyl-glutamyl-threonyl-aspartic acid fluoromethyl ketone inhibits the reaction [Thioguanine results in increased positive regulation of apoptotic process], in T-Lymphocytes, Cell Line, Tumor (PMID 22010212)
- CASP8 protein promotes the reaction [Thioguanine results in increased positive regulation of apoptotic process], in T-Lymphocytes, Cell Line, Tumor (PMID 22010212)
- Thioguanine results in increased positive regulation of apoptotic process, in T-Lymphocytes, Cell Line, Tumor (PMID 22010212)
- HPRT1 gene mutant form inhibits the reaction [Thioguanine results in increased positive regulation of cell death], in HeLa Cells (PMID 28446605)
- Thioguanine results in increased positive regulation of cell death, in HeLa Cells (PMID 28446605)
- 5-nitro-2-(3-phenylpropylamino)benzoic acid inhibits the reaction [ABCC5 protein inhibits the reaction [Thioguanine results in decreased positive regulation of cell population proliferation]], in HEK293 Cells (PMID 15897250)
- ABCC5 protein inhibits the reaction [Thioguanine results in decreased positive regulation of cell population proliferation], in HEK293 Cells (PMID 15897250)
- Probenecid inhibits the reaction [ABCC5 protein inhibits the reaction [Thioguanine results in decreased positive regulation of cell population proliferation]], in HEK293 Cells (PMID 15897250)
- Thioguanine results in decreased positive regulation of cell population proliferation, in HEK293 Cells (PMID 15897250)
